RAB11FIP2 (Homo sapiens): relations recorded in Comparative Toxicogenomics Database
This database curates links between chemicals and genes. Its gene-to-gene pairs are inferred by rule, often only because both genes are linked to the same chemical, so the cited papers may not show a direct effect.

RAB11FIP2 has its expression controlled by PPARA [PMID 19710929].
RAB11FIP2 is affected by 17beta-estradiol [PMID 14699072]; Arsenic [PMID 25304211]; Delta(9)-tetrahydrocannabinol [PMID 29691375]; FR900359 [PMID 37730182]; Resveratrol [PMID 23557933]; acrylamide [PMID 32763439]; aflatoxin M1 [PMID 30928695]; all-trans-retinoic acid [PMID 33167477]; aristolochic acid A [PMID 33212167]; azoxystrobin [PMID 33512557]; crocidolite asbestos [PMID 29523930]; cyclosporin A [PMID 20106945, 27989131]; diethylstilbestrol [PMID 36621641]; doxorubicin [PMID 29803840]; folic acid [PMID 21867686]; formaldehyde [PMID 23649840]; lead(0) [PMID 28903495]; methyl methanesulfonate [PMID 23649840]; perfluorononanoic acid [PMID 32588087]; perfluorooctane-1-sulfonic acid [PMID 27153767]; pirinixic acid [PMID 19710929]; rotenone [PMID 33512557]; temozolomide [PMID 31758290]; trichostatin A [PMID 24935251]; valproic acid [PMID 23179753, 29154799, 29501571].